Biomass and maintenance functions in Chlamydomonas reinhardtii (part 1 of 2)
Subsystem of iRC1080, a genome-scale metabolic model of Chlamydomonas reinhardtii. It holds 5 reactions and 3 genes.

1. Biomass (autotrophic)
   0.0370622 Acetate [cytosol] + 0.000504182 Alpha-Carotene [chloroplast] + 0.273747 L-Alanine [cytosol] + 0.000100836 Antheraxanthin [thylakoid] + 0.524141 L-Arabinose [cytosol] + 0.150197 L-Arginine [cytosol] + 0.067831 L-Asparagine [cytosol] + 0.067831 L-Aspartate [cytosol] + 0.001185 2'-O-all-cis-5,9,12,15-octadecatetraenoyl-sulfoquinovosyldiacylglycerol (2'-18:4(5,9,12,15)/18:1(11Z)/16:0) [cytosol] + 0.001185 2'-O-all-cis-5,9,12,15-octadecatetraenoyl-sulfoquinovosyldiacylglycerol (2'-18:4(5,9,12,15)/18:1(9Z)/16:0) [cytosol] + 0.00118721 2'-O-all-cis-5,9,12,15-octadecatetraenoyl-sulfoquinovosyldiacylglycerol (2'-18:4(5,9,12,15)/18:2(9Z,12Z)/16:0) [cytosol] + 0.00118944 2'-O-all-cis-5,9,12,15-octadecatetraenoyl-sulfoquinovosyldiacylglycerol (2'-18:4(5,9,12,15)/18:3(9Z,12Z,15Z)/16:0) [cytosol] + 0.00118279 2'-O-all-cis-5,9,12-octadecatrienoyl-sulfoquinovosyldiacylglycerol (2'-18:3(5,9,12)/18:1(11Z)/16:0) [cytosol] + 0.00118279 2'-O-all-cis-5,9,12-octadecatrienoyl-sulfoquinovosyldiacylglycerol (2'-18:3(5,9,12)/18:1(9Z)/16:0) [cytosol] + 0.001185 2'-O-all-cis-5,9,12-octadecatrienoyl-sulfoquinovosyldiacylglycerol (2'-18:3(5,9,12)/18:2(9Z,12Z)/16:0) [cytosol] + 0.00118722 2'-O-all-cis-5,9,12-octadecatrienoyl-sulfoquinovosyldiacylglycerol (2'-18:3(5,9,12)/18:3(9Z,12Z,15Z)/16:0) [cytosol] + 29.9486 ATP [cytosol] + 0.0252635 Butyrate (n-C4:0) [cytosol] + 0.00141171 Beta-Carotene [thylakoid] + 0.0165469 Chlorophyll b [thylakoid] + 0.0100836 Chlorophyll a [thylakoid] + 0.104206 CTP [cytosol] + 0.00242254 L-Cysteine [cytosol] + 0.00217969 DATP [cytosol] + 0.00387501 DCTP [cytosol] + 0.0017281 Digalactosyldiacylglycerol (1-(9Z)-octadecenoyl,2-hexadecanoyl, 18:1(9Z)/16:0) [chloroplast] + 0.000299752 Digalactosyldiacylglycerol (1-(9Z)-octadecenoyl,2-(7Z)-hexadecenoyl, 18:1(9Z)/16:1(7Z)) [chloroplast] + 0.000299752 Digalactosyldiacylglycerol (1-(9Z)-octadecenoyl,2-(9Z)-hexadecenoyl, 18:1(9Z)/16:1(9Z)) [chloroplast] + 0.000400552 Digalactosyldiacylglycerol (1-(9Z)-octadecenoyl,2-(7Z,10Z)-hexadecadienoyl, 18:1(9Z)/16:2(7Z,10Z)) [chloroplast] + 0.000200717 Digalactosyldiacylglycerol (1-(9Z)-octadecenoyl,2-(4Z,7Z,10Z)-hexadecatrienoyl, 18:1(9Z)/16:3(4Z,7Z,10Z)) [chloroplast] + 0.000200717 Digalactosyldiacylglycerol (1-(9Z)-octadecenoyl,2-(7Z,10Z,13Z)-hexadecatrienoyl, 18:1(9Z)/16:3(7Z,10Z,13Z)) [chloroplast] + 0.00333054 Digalactosyldiacylglycerol (1-(9Z,12Z)-octadecadienoyl,2-hexadecanoyl, 18:2(9Z,12Z)/16:0) [chloroplast] + 0.00030041 Digalactosyldiacylglycerol (1-(9Z,12Z)-octadecadienoyl,2-(7Z)-hexadecenoyl, 18:2(9Z,12Z)/16:1(7Z)) [chloroplast] + 0.00030041 Digalactosyldiacylglycerol (1-(9Z,12Z)-octadecadienoyl,2-(9Z)-hexadecenoyl, 18:2(9Z,12Z)/16:1(9Z)) [chloroplast] + 0.000535244 Digalactosyldiacylglycerol (1-(9Z,12Z)-octadecadienoyl,2-(7Z,10Z)-hexadecadienoyl, 18:2(9Z,12Z)/16:2(7Z,10Z)) [chloroplast] + 0.000268213 Digalactosyldiacylglycerol (1-(9Z,12Z)-octadecadienoyl,2-(4Z,7Z,10Z)-hexadecatrienoyl, 18:2(9Z,12Z)/16:3(4Z,7Z,10Z)) [chloroplast] + 0.000268213 Digalactosyldiacylglycerol (1-(9Z,12Z)-octadecadienoyl,2-(7Z,10Z,13Z)-hexadecatrienoyl, 18:2(9Z,12Z)/16:3(7Z,10Z,13Z)) [chloroplast] + 0.00240328 Digalactosyldiacylglycerol (1-(9Z,12Z,15Z)-octadecatrienoyl,2-hexadecanoyl, 18:3(9Z,12Z,15Z)/16:0) [chloroplast] + 0.000536431 Digalactosyldiacylglycerol (1-(9Z,12Z,15Z)-octadecatrienoyl,2-(7Z,10Z)-hexadecadienoyl, 18:3(9Z,12Z,15Z)/16:2(7Z,10Z)) [chloroplast] + 0.000739223 Digalactosyldiacylglycerol (1-(9Z,12Z,15Z)-octadecatrienoyl,2-(4Z,7Z,10Z)-hexadecatrienoyl, 18:3(9Z,12Z,15Z)/16:3(4Z,7Z,10Z)) [chloroplast] + 0.000739223 Digalactosyldiacylglycerol (1-(9Z,12Z,15Z)-octadecatrienoyl,2-(7Z,10Z,13Z)-hexadecatrienoyl, 18:3(9Z,12Z,15Z)/16:3(7Z,10Z,13Z)) [chloroplast] + 0.000269407 Digalactosyldiacylglycerol (1-(9Z,12Z,15Z)-octadecatrienoyl,2-(4Z,7Z,10Z,13Z)-hexadecatetraenoyl, 18:3(9Z,12Z,15Z)/16:4(4Z,7Z,10Z,13Z)) [chloroplast] + 0.00387501 DGTP [cytosol] + 7.6956e-05 Diacylglyceryl-N,N,N-trimethylhomoserine (16:0/18:1(11Z)) [cytosol] + 7.6956e-05 Diacylglyceryl-N,N,N-trimethylhomoserine (16:0/18:1(9Z)) [cytosol] + 0.00111119 Diacylglyceryl-N,N,N-trimethylhomoserine (16:0/18:2(9Z,12Z)) [cytosol] + 0.00389987 Diacylglyceryl-N,N,N-trimethylhomoserine (16:0/18:3(5Z,9Z,12Z)) [cytosol] + 0.00209495 Diacylglyceryl-N,N,N-trimethylhomoserine (16:0/18:4(5Z,9Z,12Z,15Z)) [cytosol] + 7.43346e-05 Diacylglyceryl-N,N,N-trimethylhomoserine (18:1(11Z)/18:1(11Z)) [cytosol] + 7.43346e-05 Diacylglyceryl-N,N,N-trimethylhomoserine (18:1(11Z)/18:1(9Z)) [cytosol] + 0.000201233 Diacylglyceryl-N,N,N-trimethylhomoserine (18:1(11Z)/18:2(9Z,12Z)) [cytosol] + 0.000403535 Diacylglyceryl-N,N,N-trimethylhomoserine (18:1(11Z)/18:3(5Z,9Z,12Z)) [cytosol] + 0.000269737 Diacylglyceryl-N,N,N-trimethylhomoserine (18:1(11Z)/18:4(5Z,9Z,12Z,15Z)) [cytosol] + 7.43346e-05 Diacylglyceryl-N,N,N-trimethylhomoserine (18:1(9Z)/18:1(11Z)) [cytosol] + 7.43346e-05 Diacylglyceryl-N,N,N-trimethylhomoserine (18:1(9Z)/18:1(9Z)) [cytosol] + 0.000201233 Diacylglyceryl-N,N,N-trimethylhomoserine (18:1(9Z)/18:2(9Z,12Z)) [cytosol] + 0.000403535 Diacylglyceryl-N,N,N-trimethylhomoserine (18:1(9Z)/18:3(5Z,9Z,12Z)) [cytosol] + 0.000269737 Diacylglyceryl-N,N,N-trimethylhomoserine (18:1(9Z)/18:4(5Z,9Z,12Z,15Z)) [cytosol] + 7.45306e-05 Diacylglyceryl-N,N,N-trimethylhomoserine (18:2(9Z,12Z)/18:1(11Z)) [cytosol] + 7.45306e-05 Diacylglyceryl-N,N,N-trimethylhomoserine (18:2(9Z,12Z)/18:1(9Z)) [cytosol] + 0.00040353 Diacylglyceryl-N,N,N-trimethylhomoserine (18:2(9Z,12Z)/18:2(9Z,12Z)) [cytosol] + 0.00161842 Diacylglyceryl-N,N,N-trimethylhomoserine (18:2(9Z,12Z)/18:3(5Z,9Z,12Z)) [cytosol] + 7.5126e-05 Diacylglyceryl-N,N,N-trimethylhomoserine (18:2(9Z,12Z)/18:4(5Z,9Z,12Z,15Z)) [cytosol] + 0.000336279 Diacylglyceryl-N,N,N-trimethylhomoserine (18:3(9Z,12Z,15Z)/18:1(11Z)) [cytosol] + 0.000336279 Diacylglyceryl-N,N,N-trimethylhomoserine (18:3(9Z,12Z,15Z)/18:1(9Z)) [cytosol] + 0.00108183 Diacylglyceryl-N,N,N-trimethylhomoserine (18:3(9Z,12Z,15Z)/18:3(5Z,9Z,12Z)) [cytosol] + 0.000406767 Diacylglyceryl-N,N,N-trimethylhomoserine (18:3(9Z,12Z,15Z)/18:4(5Z,9Z,12Z,15Z)) [cytosol] + 0.00217969 DTTP [cytosol] + 0.696996 D-Galactose [cytosol] + 0.081155 L-Glutamine [cytosol] + 0.081155 L-Glutamate [cytosol] + 0.102958 Glycine [cytosol] + 0.0120835 Glycerol [cytosol] + 0.104206 GTP [cytosol] + 29.89 H2O [cytosol] + 0.00121127 L-Histidine [cytosol] + 0.0327043 L-Isoleucine [cytosol] + 0.0823663 L-Leucine [cytosol] + 0.000655436 Loroxanthin [thylakoid] + 0.00126045 Lutein [thylakoid] + 0.018169 L-Lysine [cytosol] + 0.328363 D-Mannose [cytosol] + 0.00242254 L-Methionine [cytosol] + 0.000200493 Monogalactosyldiacylglycerol (1-(9Z,12Z)-octadecadienoyl,2-hexadecanoyl, 18:2(9Z,12Z)/16:0) [chloroplast] + 0.00020103 Monogalactosyldiacylglycerol (1-(9Z,12Z)-octadecadienoyl,2-(7Z)-hexadecenoyl, 18:2(9Z,12Z)/16:1(7Z)) [chloroplast] + 0.00020103 Monogalactosyldiacylglycerol (1-(9Z,12Z)-octadecadienoyl,2-(9Z)-hexadecenoyl, 18:2(9Z,12Z)/16:1(9Z)) [chloroplast] + 0.000403142 Monogalactosyldiacylglycerol (1-(9Z,12Z)-octadecadienoyl,2-(7Z,10Z)-hexadecadienoyl, 18:2(9Z,12Z)/16:2(7Z,10Z)) [chloroplast] + 0.000404224 Monogalactosyldiacylglycerol (1-(9Z,12Z)-octadecadienoyl,2-(4Z,7Z,10Z)-hexadecatrienoyl, 18:2(9Z,12Z)/16:3(4Z,7Z,10Z)) [chloroplast] + 0.000404224 Monogalactosyldiacylglycerol (1-(9Z,12Z)-octadecadienoyl,2-(7Z,10Z,13Z)-hexadecatrienoyl, 18:2(9Z,12Z)/16:3(7Z,10Z,13Z)) [chloroplast] + 0.00324254 Monogalactosyldiacylglycerol (1-(9Z,12Z)-octadecadienoyl,2-(4Z,7Z,10Z,13Z)-hexadecatetraenoyl, 18:2(9Z,12Z)/16:4(4Z,7Z,10Z,13Z)) [chloroplast] + 0.00020103 Monogalactosyldiacylglycerol (1-(9Z,12Z,15Z)-octadecatrienoyl,2-hexadecanoyl, 18:3(9Z,12Z,15Z)/16:0) [chloroplast] + 0.00040423 Monogalactosyldiacylglycerol (1-(9Z,12Z,15Z)-octadecatrienoyl,2-(7Z,10Z)-hexadecadienoyl, 18:3(9Z,12Z,15Z)/16:2(7Z,10Z)) [chloroplast] + 0.00324254 Monogalactosyldiacylglycerol (1-(9Z,12Z,15Z)-octadecatrienoyl,2-(4Z,7Z,10Z)-hexadecatrienoyl, 18:3(9Z,12Z,15Z)/16:3(4Z,7Z,10Z)) [chloroplast] + 0.00324254 Monogalactosyldiacylglycerol (1-(9Z,12Z,15Z)-octadecatrienoyl,2-(7Z,10Z,13Z)-hexadecatrienoyl, 18:3(9Z,12Z,15Z)/16:3(7Z,10Z,13Z)) [chloroplast] + 0.0284491 Monogalactosyldiacylglycerol (1-(9Z,12Z,15Z)-octadecatrienoyl,2-(4Z,7Z,10Z,13Z)-hexadecatetraenoyl, 18:3(9Z,12Z,15Z)/16:4(4Z,7Z,10Z,13Z)) [chloroplast] + 0.0005546 Neoxanthin [thylakoid] + 0.00191944 1-Phosphatidyl-D-myo-inositol (1-(11Z)-octadecenoyl,2-hexadecanoyl, 18:1(11Z)/16:0) [cytosol] + 0.000258387 1-Phosphatidyl-D-myo-inositol (1-(9Z)-octadecenoyl,2-hexadecanoyl, 18:1(9Z)/16:0) [cytosol] + 0.00234571 Phosphatidylethanolamine (18:0/18:3(5Z,9Z,12Z)) [cytosol] + 0.000653357 Phosphatidylethanolamine (18:0/18:4(5Z,9Z,12Z,15Z)) [cytosol] + 0.00310733 Phosphatidylethanolamine (18:1(11Z)/18:3(5Z,9Z,12Z)) [cytosol] + 0.000127175 Phosphatidylethanolamine (18:1(11Z)/18:4(5Z,9Z,12Z,15Z)) [cytosol] + 9.41615e-05 Phosphatidylethanolamine (18:1(9Z)/18:3(5Z,9Z,12Z)) [cytosol] + 3.85379e-06 Phosphatidylethanolamine (18:1(9Z)/18:4(5Z,9Z,12Z,15Z)) [cytosol] + 0.000196544 Phosphatidylethanolamine (18:2(9Z,12Z)/18:3(5Z,9Z,12Z)) [cytosol] + 0.000611114 Phosphatidylglycerol (1-(11Z)-octadecenoyl,2-hexadecanoyl, 18:1(11Z)/16:0) [chloroplast] + 0.000449362 Phosphatidylglycerol (1-(11Z)-octadecenoyl,2-(3E)-hexadecenoyl, 18:1(11Z)/16:1(3E)) [chloroplast] + 0.000611114 Phosphatidylglycerol (1-(9Z)-octadecenoyl,2-hexadecanoyl, 18:1(9Z)/16:0) [chloroplast] + 0.000449362 Phosphatidylglycerol (1-(9Z)-octadecenoyl,2-(3E)-hexadecenoyl, 18:1(9Z)/16:1(3E)) [chloroplast] + 0.00073531 Phosphatidylglycerol (1-(9Z,12Z)-octadecadienoyl,2-hexadecanoyl, 18:2(9Z,12Z)/16:0) [chloroplast] + 0.00335883 Phosphatidylglycerol (1-(9Z,12Z)-octadecadienoyl,2-(3E)-hexadecenoyl, 18:2(9Z,12Z)/16:1(3E)) [chloroplast] + 0.000737304 Phosphatidylglycerol (1-(9Z,12Z,15Z)-octadecatrienoyl,2-hexadecanoyl, 18:3(9Z,12Z,15Z)/16:0) [chloroplast] + 0.00123218 Phosphatidylglycerol (1-(9Z,12Z,15Z)-octadecatrienoyl,2-(3E)-hexadecenoyl, 18:3(9Z,12Z,15Z)/16:1(3E)) [chloroplast] + 0.0339155 L-Phenylalanine [cytosol] + 0.030046 Propionate (n-C3:0) [cytosol] + 0.0472395 L-Proline [cytosol] + 1.03784e-06 Rhodopsin [eyespot] + 0.0205916 L-Serine [cytosol] + 0.00244536 Sulfoquinovosyldiacylglycerol (n-C16 0) [chloroplast] + 0.000483215 Sulfoquinovosyldiacylglycerol (1-(11Z)-octadecenoyl,2-hexadecanoyl, 18:1(11Z)/16:0) [chloroplast] + 0.000483215 Sulfoquinovosyldiacylglycerol (1-(9Z)-octadecenoyl,2-hexadecanoyl, 18:1(9Z)/16:0) [chloroplast] + 0.000726603 Sulfoquinovosyldiacylglycerol (1-(9Z,12Z)-octadecadienoyl,2-hexadecanoyl, 18:2(9Z,12Z)/16:0) [chloroplast] + 0.000776961 Sulfoquinovosyldiacylglycerol (1-(9Z,12Z,15Z)-octadecatrienoyl,2-hexadecanoyl, 18:3(9Z,12Z,15Z)/16:0) [chloroplast] + 0.00640793 Starch n=300 repeat units (80 repeat units amylose, 220 repeat units amylopectin, corresponds to maize starch) [chloroplast] + 0.00132863 Triacylglycerol (16:0/18:1(11Z)/16:0) [cytosol] + 0.00128536 Triacylglycerol (16:0/18:1(11Z)/18:0) [cytosol] + 0.00128838 Triacylglycerol (16:0/18:1(11Z)/18:1(11Z)) [cytosol] + 0.00128838 Triacylglycerol (16:0/18:1(11Z)/18:1(9Z)) [cytosol] + 0.00129445 Triacylglycerol (16:0/18:1(11Z)/18:3(5Z,9Z,12Z)) [cytosol] + 0.0012975 Triacylglycerol (16:0/18:1(11Z)/18:4(5Z,9Z,12Z,15Z)) [cytosol] + 0.00132863 Triacylglycerol (16:0/18:1(9Z)/16:0) [cytosol] + 0.00128536 Triacylglycerol (16:0/18:1(9Z)/18:0) [cytosol] + 0.00128838 Triacylglycerol (16:0/18:1(9Z)/18:1(11Z)) [cytosol] + 0.00128838 Triacylglycerol (16:0/18:1(9Z)/18:1(9Z)) [cytosol] + 0.00129445 Triacylglycerol (16:0/18:1(9Z)/18:3(5Z,9Z,12Z)) [cytosol] + 0.0012975 Triacylglycerol (16:0/18:1(9Z)/18:4(5Z,9Z,12Z,15Z)) [cytosol] + 0.00128536 Triacylglycerol (18:0/18:1(9Z)/16:0) [cytosol] + 0.00124483 Triacylglycerol (18:0/18:1(9Z)/18:0) [cytosol] + 0.00124766 Triacylglycerol (18:0/18:1(9Z)/18:1(11Z)) [cytosol] + 0.00124766 Triacylglycerol (18:0/18:1(9Z)/18:1(9Z)) [cytosol] + 0.00125335 Triacylglycerol (18:0/18:1(9Z)/18:3(5Z,9Z,12Z)) [cytosol] + 0.00125621 Triacylglycerol (18:0/18:1(9Z)/18:4(5Z,9Z,12Z,15Z)) [cytosol] + 0.00128838 Triacylglycerol (18:1(11Z)/18:1(11Z)/16:0) [cytosol] + 0.00124766 Triacylglycerol (18:1(11Z)/18:1(11Z)/18:0) [cytosol] + 0.00125051 Triacylglycerol (18:1(11Z)/18:1(11Z)/18:1(11Z)) [cytosol] + 0.00125051 Triacylglycerol (18:1(11Z)/18:1(11Z)/18:1(9Z)) [cytosol] + 0.00125622 Triacylglycerol (18:1(11Z)/18:1(11Z)/18:3(5Z,9Z,12Z)) [cytosol] + 0.0012591 Triacylglycerol (18:1(11Z)/18:1(11Z)/18:4(5Z,9Z,12Z,15Z)) [cytosol] + 0.00128838 Triacylglycerol (18:1(11Z)/18:1(9Z)/16:0) [cytosol] + 0.00124766 Triacylglycerol (18:1(11Z)/18:1(9Z)/18:0) [cytosol] + 0.00125051 Triacylglycerol (18:1(11Z)/18:1(9Z)/18:1(11Z)) [cytosol] + 0.00125051 Triacylglycerol (18:1(11Z)/18:1(9Z)/18:1(9Z)) [cytosol] + 0.00125622 Triacylglycerol (18:1(11Z)/18:1(9Z)/18:3(5Z,9Z,12Z)) [cytosol] + 0.0012591 Triacylglycerol (18:1(11Z)/18:1(9Z)/18:4(5Z,9Z,12Z,15Z)) [cytosol] + 0.00128838 Triacylglycerol (18:1(9Z)/18:1(11Z)/16:0) [cytosol] + 0.00124766 Triacylglycerol (18:1(9Z)/18:1(11Z)/18:0) [cytosol] + 0.00125051 Triacylglycerol (18:1(9Z)/18:1(11Z)/18:1(11Z)) [cytosol] + 0.00125051 Triacylglycerol (18:1(9Z)/18:1(11Z)/18:1(9Z)) [cytosol] + 0.00125622 Triacylglycerol (18:1(9Z)/18:1(11Z)/18:3(5Z,9Z,12Z)) [cytosol] + 0.0012591 Triacylglycerol (18:1(9Z)/18:1(11Z)/18:4(5Z,9Z,12Z,15Z)) [cytosol] + 0.00128838 Triacylglycerol (18:1(9Z)/18:1(9Z)/16:0) [cytosol] + 0.00124766 Triacylglycerol (18:1(9Z)/18:1(9Z)/18:0) [cytosol] + 0.00125051 Triacylglycerol (18:1(9Z)/18:1(9Z)/18:1(11Z)) [cytosol] + 0.00125051 Triacylglycerol (18:1(9Z)/18:1(9Z)/18:1(9Z)) [cytosol] + 0.00125622 Triacylglycerol (18:1(9Z)/18:1(9Z)/18:3(5Z,9Z,12Z)) [cytosol] + 0.0012591 Triacylglycerol (18:1(9Z)/18:1(9Z)/18:4(5Z,9Z,12Z,15Z)) [cytosol] + 0.0823663 L-Threonine [cytosol] + 0.00121127 L-Tryptophan [cytosol] + 0.00121127 L-Tyrosine [cytosol] + 0.0586156 UTP [cytosol] + 0.0593522 L-Valine [cytosol] + 0.000352927 Violaxanthin [thylakoid] + 0.000302509 Zeaxanthin [thylakoid] => 29.89 ADP [cytosol] + 29.89 H+ [cytosol] + 29.89 Phosphate [cytosol]

2. Biomass (mixotrophic)
   0.0370622 Acetate [cytosol] + 3.95421e-06 Alpha-Carotene [chloroplast] + 0.279255 L-Alanine [cytosol] + 7.90842e-07 Antheraxanthin [thylakoid] + 0.524141 L-Arabinose [cytosol] + 0.0936564 L-Arginine [cytosol] + 0.0695384 L-Asparagine [cytosol] + 0.0695384 L-Aspartate [cytosol] + 0.001185 2'-O-all-cis-5,9,12,15-octadecatetraenoyl-sulfoquinovosyldiacylglycerol (2'-18:4(5,9,12,15)/18:1(11Z)/16:0) [cytosol] + 0.001185 2'-O-all-cis-5,9,12,15-octadecatetraenoyl-sulfoquinovosyldiacylglycerol (2'-18:4(5,9,12,15)/18:1(9Z)/16:0) [cytosol] + 0.00118721 2'-O-all-cis-5,9,12,15-octadecatetraenoyl-sulfoquinovosyldiacylglycerol (2'-18:4(5,9,12,15)/18:2(9Z,12Z)/16:0) [cytosol] + 0.00118944 2'-O-all-cis-5,9,12,15-octadecatetraenoyl-sulfoquinovosyldiacylglycerol (2'-18:4(5,9,12,15)/18:3(9Z,12Z,15Z)/16:0) [cytosol] + 0.00118279 2'-O-all-cis-5,9,12-octadecatrienoyl-sulfoquinovosyldiacylglycerol (2'-18:3(5,9,12)/18:1(11Z)/16:0) [cytosol] + 0.00118279 2'-O-all-cis-5,9,12-octadecatrienoyl-sulfoquinovosyldiacylglycerol (2'-18:3(5,9,12)/18:1(9Z)/16:0) [cytosol] + 0.001185 2'-O-all-cis-5,9,12-octadecatrienoyl-sulfoquinovosyldiacylglycerol (2'-18:3(5,9,12)/18:2(9Z,12Z)/16:0) [cytosol] + 0.00118722 2'-O-all-cis-5,9,12-octadecatrienoyl-sulfoquinovosyldiacylglycerol (2'-18:3(5,9,12)/18:3(9Z,12Z,15Z)/16:0) [cytosol] + 29.9486 ATP [cytosol] + 0.0252635 Butyrate (n-C4:0) [cytosol] + 1.10718e-05 Beta-Carotene [thylakoid] + 0.0143406 Chlorophyll b [thylakoid] + 0.00784283 Chlorophyll a [thylakoid] + 0.104206 CTP [cytosol] + 0.0122427 L-Cysteine [cytosol] + 0.00217969 DATP [cytosol] + 0.00387501 DCTP [cytosol] + 0.0017281 Digalactosyldiacylglycerol (1-(9Z)-octadecenoyl,2-hexadecanoyl, 18:1(9Z)/16:0) [chloroplast] + 0.000299752 Digalactosyldiacylglycerol (1-(9Z)-octadecenoyl,2-(7Z)-hexadecenoyl, 18:1(9Z)/16:1(7Z)) [chloroplast] + 0.000299752 Digalactosyldiacylglycerol (1-(9Z)-octadecenoyl,2-(9Z)-hexadecenoyl, 18:1(9Z)/16:1(9Z)) [chloroplast] + 0.000400552 Digalactosyldiacylglycerol (1-(9Z)-octadecenoyl,2-(7Z,10Z)-hexadecadienoyl, 18:1(9Z)/16:2(7Z,10Z)) [chloroplast] + 0.000200717 Digalactosyldiacylglycerol (1-(9Z)-octadecenoyl,2-(4Z,7Z,10Z)-hexadecatrienoyl, 18:1(9Z)/16:3(4Z,7Z,10Z)) [chloroplast] + 0.000200717 Digalactosyldiacylglycerol (1-(9Z)-octadecenoyl,2-(7Z,10Z,13Z)-hexadecatrienoyl, 18:1(9Z)/16:3(7Z,10Z,13Z)) [chloroplast] + 0.00333054 Digalactosyldiacylglycerol (1-(9Z,12Z)-octadecadienoyl,2-hexadecanoyl, 18:2(9Z,12Z)/16:0) [chloroplast] + 0.00030041 Digalactosyldiacylglycerol (1-(9Z,12Z)-octadecadienoyl,2-(7Z)-hexadecenoyl, 18:2(9Z,12Z)/16:1(7Z)) [chloroplast] + 0.00030041 Digalactosyldiacylglycerol (1-(9Z,12Z)-octadecadienoyl,2-(9Z)-hexadecenoyl, 18:2(9Z,12Z)/16:1(9Z)) [chloroplast] + 0.000535244 Digalactosyldiacylglycerol (1-(9Z,12Z)-octadecadienoyl,2-(7Z,10Z)-hexadecadienoyl, 18:2(9Z,12Z)/16:2(7Z,10Z)) [chloroplast] + 0.000268213 Digalactosyldiacylglycerol (1-(9Z,12Z)-octadecadienoyl,2-(4Z,7Z,10Z)-hexadecatrienoyl, 18:2(9Z,12Z)/16:3(4Z,7Z,10Z)) [chloroplast] + 0.000268213 Digalactosyldiacylglycerol (1-(9Z,12Z)-octadecadienoyl,2-(7Z,10Z,13Z)-hexadecatrienoyl, 18:2(9Z,12Z)/16:3(7Z,10Z,13Z)) [chloroplast] + 0.00240328 Digalactosyldiacylglycerol (1-(9Z,12Z,15Z)-octadecatrienoyl,2-hexadecanoyl, 18:3(9Z,12Z,15Z)/16:0) [chloroplast] + 0.000536431 Digalactosyldiacylglycerol (1-(9Z,12Z,15Z)-octadecatrienoyl,2-(7Z,10Z)-hexadecadienoyl, 18:3(9Z,12Z,15Z)/16:2(7Z,10Z)) [chloroplast] + 0.000739223 Digalactosyldiacylglycerol (1-(9Z,12Z,15Z)-octadecatrienoyl,2-(4Z,7Z,10Z)-hexadecatrienoyl, 18:3(9Z,12Z,15Z)/16:3(4Z,7Z,10Z)) [chloroplast] + 0.000739223 Digalactosyldiacylglycerol (1-(9Z,12Z,15Z)-octadecatrienoyl,2-(7Z,10Z,13Z)-hexadecatrienoyl, 18:3(9Z,12Z,15Z)/16:3(7Z,10Z,13Z)) [chloroplast] + 0.000269407 Digalactosyldiacylglycerol (1-(9Z,12Z,15Z)-octadecatrienoyl,2-(4Z,7Z,10Z,13Z)-hexadecatetraenoyl, 18:3(9Z,12Z,15Z)/16:4(4Z,7Z,10Z,13Z)) [chloroplast] + 0.00387501 DGTP [cytosol] + 7.6956e-05 Diacylglyceryl-N,N,N-trimethylhomoserine (16:0/18:1(11Z)) [cytosol] + 7.6956e-05 Diacylglyceryl-N,N,N-trimethylhomoserine (16:0/18:1(9Z)) [cytosol] + 0.00111119 Diacylglyceryl-N,N,N-trimethylhomoserine (16:0/18:2(9Z,12Z)) [cytosol] + 0.00389987 Diacylglyceryl-N,N,N-trimethylhomoserine (16:0/18:3(5Z,9Z,12Z)) [cytosol] + 0.00209495 Diacylglyceryl-N,N,N-trimethylhomoserine (16:0/18:4(5Z,9Z,12Z,15Z)) [cytosol] + 7.43346e-05 Diacylglyceryl-N,N,N-trimethylhomoserine (18:1(11Z)/18:1(11Z)) [cytosol] + 7.43346e-05 Diacylglyceryl-N,N,N-trimethylhomoserine (18:1(11Z)/18:1(9Z)) [cytosol] + 0.000201233 Diacylglyceryl-N,N,N-trimethylhomoserine (18:1(11Z)/18:2(9Z,12Z)) [cytosol] + 0.000403535 Diacylglyceryl-N,N,N-trimethylhomoserine (18:1(11Z)/18:3(5Z,9Z,12Z)) [cytosol] + 0.000269737 Diacylglyceryl-N,N,N-trimethylhomoserine (18:1(11Z)/18:4(5Z,9Z,12Z,15Z)) [cytosol] + 7.43346e-05 Diacylglyceryl-N,N,N-trimethylhomoserine (18:1(9Z)/18:1(11Z)) [cytosol] + 7.43346e-05 Diacylglyceryl-N,N,N-trimethylhomoserine (18:1(9Z)/18:1(9Z)) [cytosol] + 0.000201233 Diacylglyceryl-N,N,N-trimethylhomoserine (18:1(9Z)/18:2(9Z,12Z)) [cytosol] + 0.000403535 Diacylglyceryl-N,N,N-trimethylhomoserine (18:1(9Z)/18:3(5Z,9Z,12Z)) [cytosol] + 0.000269737 Diacylglyceryl-N,N,N-trimethylhomoserine (18:1(9Z)/18:4(5Z,9Z,12Z,15Z)) [cytosol] + 7.45306e-05 Diacylglyceryl-N,N,N-trimethylhomoserine (18:2(9Z,12Z)/18:1(11Z)) [cytosol] + 7.45306e-05 Diacylglyceryl-N,N,N-trimethylhomoserine (18:2(9Z,12Z)/18:1(9Z)) [cytosol] + 0.00040353 Diacylglyceryl-N,N,N-trimethylhomoserine (18:2(9Z,12Z)/18:2(9Z,12Z)) [cytosol] + 0.00161842 Diacylglyceryl-N,N,N-trimethylhomoserine (18:2(9Z,12Z)/18:3(5Z,9Z,12Z)) [cytosol] + 7.5126e-05 Diacylglyceryl-N,N,N-trimethylhomoserine (18:2(9Z,12Z)/18:4(5Z,9Z,12Z,15Z)) [cytosol] + 0.000336279 Diacylglyceryl-N,N,N-trimethylhomoserine (18:3(9Z,12Z,15Z)/18:1(11Z)) [cytosol] + 0.000336279 Diacylglyceryl-N,N,N-trimethylhomoserine (18:3(9Z,12Z,15Z)/18:1(9Z)) [cytosol] + 0.00108183 Diacylglyceryl-N,N,N-trimethylhomoserine (18:3(9Z,12Z,15Z)/18:3(5Z,9Z,12Z)) [cytosol] + 0.000406767 Diacylglyceryl-N,N,N-trimethylhomoserine (18:3(9Z,12Z,15Z)/18:4(5Z,9Z,12Z,15Z)) [cytosol] + 0.00217969 DTTP [cytosol] + 0.696996 D-Galactose [cytosol] + 0.09182 L-Glutamine [cytosol] + 0.09182 L-Glutamate [cytosol] + 0.113857 Glycine [cytosol] + 0.0120835 Glycerol [cytosol] + 0.104206 GTP [cytosol] + 29.89 H2O [cytosol] + 0.0127324 L-Histidine [cytosol] + 0.0379523 L-Isoleucine [cytosol] + 0.0930443 L-Leucine [cytosol] + 5.14047e-06 Loroxanthin [thylakoid] + 9.88553e-06 Lutein [thylakoid] + 0.0306067 L-Lysine [cytosol] + 0.328363 D-Mannose [cytosol] + 0.0127324 L-Methionine [cytosol] + 0.000200493 Monogalactosyldiacylglycerol (1-(9Z,12Z)-octadecadienoyl,2-hexadecanoyl, 18:2(9Z,12Z)/16:0) [chloroplast] + 0.00020103 Monogalactosyldiacylglycerol (1-(9Z,12Z)-octadecadienoyl,2-(7Z)-hexadecenoyl, 18:2(9Z,12Z)/16:1(7Z)) [chloroplast] + 0.00020103 Monogalactosyldiacylglycerol (1-(9Z,12Z)-octadecadienoyl,2-(9Z)-hexadecenoyl, 18:2(9Z,12Z)/16:1(9Z)) [chloroplast] + 0.000403142 Monogalactosyldiacylglycerol (1-(9Z,12Z)-octadecadienoyl,2-(7Z,10Z)-hexadecadienoyl, 18:2(9Z,12Z)/16:2(7Z,10Z)) [chloroplast] + 0.000404224 Monogalactosyldiacylglycerol (1-(9Z,12Z)-octadecadienoyl,2-(4Z,7Z,10Z)-hexadecatrienoyl, 18:2(9Z,12Z)/16:3(4Z,7Z,10Z)) [chloroplast] + 0.000404224 Monogalactosyldiacylglycerol (1-(9Z,12Z)-octadecadienoyl,2-(7Z,10Z,13Z)-hexadecatrienoyl, 18:2(9Z,12Z)/16:3(7Z,10Z,13Z)) [chloroplast] + 0.00324254 Monogalactosyldiacylglycerol (1-(9Z,12Z)-octadecadienoyl,2-(4Z,7Z,10Z,13Z)-hexadecatetraenoyl, 18:2(9Z,12Z)/16:4(4Z,7Z,10Z,13Z)) [chloroplast] + 0.00020103 Monogalactosyldiacylglycerol (1-(9Z,12Z,15Z)-octadecatrienoyl,2-hexadecanoyl, 18:3(9Z,12Z,15Z)/16:0) [chloroplast] + 0.00040423 Monogalactosyldiacylglycerol (1-(9Z,12Z,15Z)-octadecatrienoyl,2-(7Z,10Z)-hexadecadienoyl, 18:3(9Z,12Z,15Z)/16:2(7Z,10Z)) [chloroplast] + 0.00324254 Monogalactosyldiacylglycerol (1-(9Z,12Z,15Z)-octadecatrienoyl,2-(4Z,7Z,10Z)-hexadecatrienoyl, 18:3(9Z,12Z,15Z)/16:3(4Z,7Z,10Z)) [chloroplast] + 0.00324254 Monogalactosyldiacylglycerol (1-(9Z,12Z,15Z)-octadecatrienoyl,2-(7Z,10Z,13Z)-hexadecatrienoyl, 18:3(9Z,12Z,15Z)/16:3(7Z,10Z,13Z)) [chloroplast] + 0.0284491 Monogalactosyldiacylglycerol (1-(9Z,12Z,15Z)-octadecatrienoyl,2-(4Z,7Z,10Z,13Z)-hexadecatetraenoyl, 18:3(9Z,12Z,15Z)/16:4(4Z,7Z,10Z,13Z)) [chloroplast] + 4.34963e-06 Neoxanthin [thylakoid] + 0.00191944 1-Phosphatidyl-D-myo-inositol (1-(11Z)-octadecenoyl,2-hexadecanoyl, 18:1(11Z)/16:0) [cytosol] + 0.000258387 1-Phosphatidyl-D-myo-inositol (1-(9Z)-octadecenoyl,2-hexadecanoyl, 18:1(9Z)/16:0) [cytosol] + 0.00234571 Phosphatidylethanolamine (18:0/18:3(5Z,9Z,12Z)) [cytosol] + 0.000653357 Phosphatidylethanolamine (18:0/18:4(5Z,9Z,12Z,15Z)) [cytosol] + 0.00310733 Phosphatidylethanolamine (18:1(11Z)/18:3(5Z,9Z,12Z)) [cytosol] + 0.000127175 Phosphatidylethanolamine (18:1(11Z)/18:4(5Z,9Z,12Z,15Z)) [cytosol] + 9.41615e-05 Phosphatidylethanolamine (18:1(9Z)/18:3(5Z,9Z,12Z)) [cytosol] + 3.85379e-06 Phosphatidylethanolamine (18:1(9Z)/18:4(5Z,9Z,12Z,15Z)) [cytosol] + 0.000196544 Phosphatidylethanolamine (18:2(9Z,12Z)/18:3(5Z,9Z,12Z)) [cytosol] + 0.000611114 Phosphatidylglycerol (1-(11Z)-octadecenoyl,2-hexadecanoyl, 18:1(11Z)/16:0) [chloroplast] + 0.000449362 Phosphatidylglycerol (1-(11Z)-octadecenoyl,2-(3E)-hexadecenoyl, 18:1(11Z)/16:1(3E)) [chloroplast] + 0.000611114 Phosphatidylglycerol (1-(9Z)-octadecenoyl,2-hexadecanoyl, 18:1(9Z)/16:0) [chloroplast] + 0.000449362 Phosphatidylglycerol (1-(9Z)-octadecenoyl,2-(3E)-hexadecenoyl, 18:1(9Z)/16:1(3E)) [chloroplast] + 0.00073531 Phosphatidylglycerol (1-(9Z,12Z)-octadecadienoyl,2-hexadecanoyl, 18:2(9Z,12Z)/16:0) [chloroplast] + 0.00335883 Phosphatidylglycerol (1-(9Z,12Z)-octadecadienoyl,2-(3E)-hexadecenoyl, 18:2(9Z,12Z)/16:1(3E)) [chloroplast] + 0.000737304 Phosphatidylglycerol (1-(9Z,12Z,15Z)-octadecatrienoyl,2-hexadecanoyl, 18:3(9Z,12Z,15Z)/16:0) [chloroplast] + 0.00123218 Phosphatidylglycerol (1-(9Z,12Z,15Z)-octadecatrienoyl,2-(3E)-hexadecenoyl, 18:3(9Z,12Z,15Z)/16:1(3E)) [chloroplast] + 0.0400335 L-Phenylalanine [cytosol] + 0.030046 Propionate (n-C3:0) [cytosol] + 0.0519089 L-Proline [cytosol] + 1.03784e-06 Rhodopsin [eyespot] + 0.0208125 L-Serine [cytosol] + 0.00244536 Sulfoquinovosyldiacylglycerol (n-C16 0) [chloroplast] + 0.000483215 Sulfoquinovosyldiacylglycerol (1-(11Z)-octadecenoyl,2-hexadecanoyl, 18:1(11Z)/16:0) [chloroplast] + 0.000483215 Sulfoquinovosyldiacylglycerol (1-(9Z)-octadecenoyl,2-hexadecanoyl, 18:1(9Z)/16:0) [chloroplast] + 0.000726603 Sulfoquinovosyldiacylglycerol (1-(9Z,12Z)-octadecadienoyl,2-hexadecanoyl, 18:2(9Z,12Z)/16:0) [chloroplast] + 0.000776961 Sulfoquinovosyldiacylglycerol (1-(9Z,12Z,15Z)-octadecatrienoyl,2-hexadecanoyl, 18:3(9Z,12Z,15Z)/16:0) [chloroplast] + 0.00640793 Starch n=300 repeat units (80 repeat units amylose, 220 repeat units amylopectin, corresponds to maize starch) [chloroplast] + 0.00132863 Triacylglycerol (16:0/18:1(11Z)/16:0) [cytosol] + 0.00128536 Triacylglycerol (16:0/18:1(11Z)/18:0) [cytosol] + 0.00128838 Triacylglycerol (16:0/18:1(11Z)/18:1(11Z)) [cytosol] + 0.00128838 Triacylglycerol (16:0/18:1(11Z)/18:1(9Z)) [cytosol] + 0.00129445 Triacylglycerol (16:0/18:1(11Z)/18:3(5Z,9Z,12Z)) [cytosol] + 0.0012975 Triacylglycerol (16:0/18:1(11Z)/18:4(5Z,9Z,12Z,15Z)) [cytosol] + 0.00132863 Triacylglycerol (16:0/18:1(9Z)/16:0) [cytosol] + 0.00128536 Triacylglycerol (16:0/18:1(9Z)/18:0) [cytosol] + 0.00128838 Triacylglycerol (16:0/18:1(9Z)/18:1(11Z)) [cytosol] + 0.00128838 Triacylglycerol (16:0/18:1(9Z)/18:1(9Z)) [cytosol] + 0.00129445 Triacylglycerol (16:0/18:1(9Z)/18:3(5Z,9Z,12Z)) [cytosol] + 0.0012975 Triacylglycerol (16:0/18:1(9Z)/18:4(5Z,9Z,12Z,15Z)) [cytosol] + 0.00128536 Triacylglycerol (18:0/18:1(9Z)/16:0) [cytosol] + 0.00124483 Triacylglycerol (18:0/18:1(9Z)/18:0) [cytosol] + 0.00124766 Triacylglycerol (18:0/18:1(9Z)/18:1(11Z)) [cytosol] + 0.00124766 Triacylglycerol (18:0/18:1(9Z)/18:1(9Z)) [cytosol] + 0.00125335 Triacylglycerol (18:0/18:1(9Z)/18:3(5Z,9Z,12Z)) [cytosol] + 0.00125621 Triacylglycerol (18:0/18:1(9Z)/18:4(5Z,9Z,12Z,15Z)) [cytosol] + 0.00128838 Triacylglycerol (18:1(11Z)/18:1(11Z)/16:0) [cytosol] + 0.00124766 Triacylglycerol (18:1(11Z)/18:1(11Z)/18:0) [cytosol] + 0.00125051 Triacylglycerol (18:1(11Z)/18:1(11Z)/18:1(11Z)) [cytosol] + 0.00125051 Triacylglycerol (18:1(11Z)/18:1(11Z)/18:1(9Z)) [cytosol] + 0.00125622 Triacylglycerol (18:1(11Z)/18:1(11Z)/18:3(5Z,9Z,12Z)) [cytosol] + 0.0012591 Triacylglycerol (18:1(11Z)/18:1(11Z)/18:4(5Z,9Z,12Z,15Z)) [cytosol] + 0.00128838 Triacylglycerol (18:1(11Z)/18:1(9Z)/16:0) [cytosol] + 0.00124766 Triacylglycerol (18:1(11Z)/18:1(9Z)/18:0) [cytosol] + 0.00125051 Triacylglycerol (18:1(11Z)/18:1(9Z)/18:1(11Z)) [cytosol] + 0.00125051 Triacylglycerol (18:1(11Z)/18:1(9Z)/18:1(9Z)) [cytosol] + 0.00125622 Triacylglycerol (18:1(11Z)/18:1(9Z)/18:3(5Z,9Z,12Z)) [cytosol] + 0.0012591 Triacylglycerol (18:1(11Z)/18:1(9Z)/18:4(5Z,9Z,12Z,15Z)) [cytosol] + 0.00128838 Triacylglycerol (18:1(9Z)/18:1(11Z)/16:0) [cytosol] + 0.00124766 Triacylglycerol (18:1(9Z)/18:1(11Z)/18:0) [cytosol] + 0.00125051 Triacylglycerol (18:1(9Z)/18:1(11Z)/18:1(11Z)) [cytosol] + 0.00125051 Triacylglycerol (18:1(9Z)/18:1(11Z)/18:1(9Z)) [cytosol] + 0.00125622 Triacylglycerol (18:1(9Z)/18:1(11Z)/18:3(5Z,9Z,12Z)) [cytosol] + 0.0012591 Triacylglycerol (18:1(9Z)/18:1(11Z)/18:4(5Z,9Z,12Z,15Z)) [cytosol] + 0.00128838 Triacylglycerol (18:1(9Z)/18:1(9Z)/16:0) [cytosol] + 0.00124766 Triacylglycerol (18:1(9Z)/18:1(9Z)/18:0) [cytosol] + 0.00125051 Triacylglycerol (18:1(9Z)/18:1(9Z)/18:1(11Z)) [cytosol] + 0.00125051 Triacylglycerol (18:1(9Z)/18:1(9Z)/18:1(9Z)) [cytosol] + 0.00125622 Triacylglycerol (18:1(9Z)/18:1(9Z)/18:3(5Z,9Z,12Z)) [cytosol] + 0.0012591 Triacylglycerol (18:1(9Z)/18:1(9Z)/18:4(5Z,9Z,12Z,15Z)) [cytosol] + 0.0345243 L-Threonine [cytosol] + 0.00159155 L-Tryptophan [cytosol] + 0.00159155 L-Tyrosine [cytosol] + 0.0586156 UTP [cytosol] + 0.064274 L-Valine [cytosol] + 2.76795e-06 Violaxanthin [thylakoid] + 2.37253e-06 Zeaxanthin [thylakoid] => 29.89 ADP [cytosol] + 29.89 H+ [cytosol] + 29.89 Phosphate [cytosol]